Pathway figure: Illustration of the chondroprotective effects of sUA and the mechanisms underlying these effects
Paper: Physiological concentrations of soluble uric acid are chondroprotective and anti-inflammatory. Jenn-Haung Lai, et al. Sci Rep. 2017;7:2359. PMC5443811, F8
Candidate Homo sapiens genes, from OCR of the figure and alias matching: MMP1, IL1B, ADAMTS4

Caption: Illustration of the chondroprotective effects of sUA and the mechanisms underlying these effects. In joint inflammation involving both IL-1β and TNF-α, numerous signalling pathways and cartilage-damaging enzymes are activated. The inhibitory effects of sUA on the ERK-AP-1 signalling pathway were observed at a wide range of physiological concentrations of sUA. The ERK-AP-1 pathway targeted by sUA likely contributes to the activation of cartilage-damaging enzymes, such as MMP and ADAMTS, and inflammation-related molecules, such as iNOS and COX-2.
